Curated chemical-gene interactions, Comparative Toxicogenomics Database
Organism: Mus musculus

The compound results in decreased expression of protein:
- Cyp2a5, Cyp2d, Havcr1, Hmox1, Sirt2, Sirt4, Sirt7 (PMID 35489524)

The compound results in increased expression of protein:
- Cyp4a10, Cyp4a14, Sirt3, Sirt5 (PMID 35489524)

The compound affects the expression of protein:
- Sirt1, Sirt6 (PMID 35489524)

Effects on cell and tissue processes:
- the compound results in increased hemopoiesis, in Spleen (PMID 35489524)
- the compound affects triglyceride metabolic process, in Serum (PMID 35489524)
- [the compound affects triglyceride metabolic process] which results in decreased abundance of Triglycerides, in Serum (PMID 35489524)

Compound: BZD9L1 (MeSH C000719634)
